MNXR139128: R02659

Reaction: H(+) (MNXM1) + 2-dehydro-D-gluconate (MNXM582) = 2-Dehydro-D-glucono-1,5-lactone (MNXM34981) + H2O (WATER)
Mass and charge balanced.
Compounds:
- H(+) (MNXM1; mnx:PROTON), H, charge 1, SMILES [H+]
- 2-dehydro-D-gluconate (MNXM582; chebi:16808), C6H9O7, charge -1, SMILES O=C([O-])C(=O)[C@@H](O)[C@H](O)[C@H](O)CO
- 2-Dehydro-D-glucono-1,5-lactone (MNXM34981; keggC:C06440), C6H8O6, charge 0, SMILES O=C1O[C@H](CO)[C@@H](O)[C@H](O)C1=O
- H2O (WATER; mnx:WATER), H2O, charge 0, SMILES [H]O[H]

The same reaction in each source database:
- KEGG R02659: 2-Keto-D-gluconic acid <=> 2-Dehydro-D-glucono-1,5-lactone + H2O
- ModelSEED rxn01922 (R02659): H+ + 2-Dehydro-D-gluconate = H2O + 2-Dehydro-D-glucono-1,5-lactone
